A human signalling or metabolic network element (an asterisk marks a variant)

Definition:
E6 -| IRF3

Steps:
1) E6 (Alphapapillomavirus protein E6) inhibits IRF3.

Perturbants:
K21807 (E6)  E6; HPV protein E6

Genes:
IRF3; interferon regulatory factor 3 (GeneID 3661)

Name of this network: HPV E6 to TLR-IRF3 signaling pathway
KEGG network element N00346, Homo sapiens
Type: Pathogen

Network maps:
TLR signaling (nt06517)
Human papillomavirus (HPV) (nt06166)

Pathways:
Human papillomavirus infection (hsa05165)

Diseases:
Cervical cancer (H00030)

References:
Shah M et al. In silico mechanistic analysis of IRF3 inactivation and high-risk HPV E6 species-dependent drug response. Sci Rep 5:13446 (2015) doi:10.1038/srep13446
Tummers B and Burg SH. High-risk human papillomavirus targets crossroads in immune signaling. Viruses 7:2485-506 (2015) doi:10.3390/v7052485
